MNXR152205: murein L,D-carboxypeptidase (murein4p4p) (periplasm)

Reaction: D-alanine + peptidoglycan dimer with tetrapeptide and tripepetide stems (meso diaminopimelate containing) = peptidoglycan dimer with tetrapeptide stems (meso-diaminopimelate containing) + H2O
Mass and charge balanced.
Compounds:
- D-alanine (MNXM1105731; chebi:57416), C3H7NO2, charge 0, SMILES C[C@@H]([NH3+])C(=O)[O-]
- peptidoglycan dimer with tetrapeptide and tripepetide stems (meso diaminopimelate containing) (MNXM151682; metacycM:CPD0-2274), C71H111N13O40, charge -4, SMILES CC(=O)N[C@@H]1[C@@H](O[C@H](C)C(=O)N[C@@H](C)C(=O)N[C@H](CCC(=O)N[C@@H](CCC[C@@H]([NH3+])C(=O)[O-])C(=O)N[C@H](C)C(=O)[O-])C(=O)[O-])[C@H](O[C@@H]2O[C@H](CO)[C@@H](OC3O[C@H](CO)[C@@H](O[C@@H]4O[C@H](CO)[C@@H](O)[C@H](O)[C@H]4NC(C)=O)[C@H](O[C@H](C)C(=O)N[C@@H](C)C(=O)N[C@H](CCC(=O)N[C@@H](CCC[C@@H]([NH3+])C(=O)[O-])C(=O)[O-])C(=O)[O-])[C@H]3NC(C)=O)[C@H](O)[C@H]2NC(C)=O)[C@@H](CO)O[C@@H]1O
- peptidoglycan dimer with tetrapeptide stems (meso-diaminopimelate containing) (MNXM741017; metacycM:CPD0-2269), C74H116N14O41, charge -4, SMILES CC(=O)N[C@@H]1[C@@H](O[C@H](C)C(=O)N[C@@H](C)C(=O)N[C@H](CCC(=O)N[C@@H](CCC[C@@H]([NH3+])C(=O)[O-])C(=O)N[C@H](C)C(=O)[O-])C(=O)[O-])[C@H](O[C@@H]2O[C@H](CO)[C@@H](OC3O[C@H](CO)[C@@H](O[C@@H]4O[C@H](CO)[C@@H](O)[C@H](O)[C@H]4NC(C)=O)[C@H](O[C@H](C)C(=O)N[C@@H](C)C(=O)N[C@H](CCC(=O)N[C@@H](CCC[C@@H]([NH3+])C(=O)[O-])C(=O)N[C@H](C)C(=O)[O-])C(=O)[O-])[C@H]3NC(C)=O)[C@H](O)[C@H]2NC(C)=O)[C@@H](CO)O[C@@H]1O
- H2O (WATER; mnx:WATER), H2O, charge 0, SMILES [H]O[H]
EC numbers: 3.4.17.13 (muramoyltetrapeptide carboxypeptidase)

The same reaction in each source database:
- ModelSEED rxn08927 (murein L,D-carboxypeptidase (murein4p4p) (periplasm); MLDCP1Bpp; murein L,D-carboxypeptidase (murein4p4p)): H2O + two linked disacharide tetrapeptide murein units (uncrosslinked, middle of chain) = D-Alanine + two linked disacharide tetrapeptide and tripeptide murein units (uncrosslinked, middle of chain)
